TRAF2: innate immunity interactions
Curated in InnateDB. Organism: Homo sapiens.

- RNF2 (RING1B) physically associates with TRAF2 (physical association). anti bait coimmunoprecipitation, epithelial cell, prostate gland, PMID 24457600
- TRAF2 physically associates with GSTP1 (physical association; GSTP1 DNA). coimmunoprecipitation, epithelial cell, cervical cancer cell line, PMID 16636664